# mediator of RNA polymerase II transcription subunit 30
KEGG ortholog K15143
Symbol: MED30

Pathways
- Thyroid hormone signaling pathway (map04919)

Functional classification
- KEGG Orthology (KO) > Brite Hierarchies > Protein families: genetic information processing > Transcription machinery
- Transcription machinery > Eukaryotic type > RNA polymerase II system > Mediator complex > Head

Genes in model organisms
- Homo sapiens (human): MED30
- Mus musculus (house mouse): Med30
- Drosophila melanogaster (fruit fly): MED30
- Rattus norvegicus (rat): Med30
- Danio rerio (zebrafish): med30, zgc:114119

References
- Baek HJ et al. Requirement of TRAP/mediator for both activator-independent and activator-dependent transcription in conjunction with TFIID-associated TAF(II)s. Mol Cell Biol 22:2842-52 (2002) doi:10.1128/MCB.22.8.2842-2852.2002
